LAMTOR3: pathway-derived functional interactions
Reactome functional interaction network. Organism: Homo sapiens.

- LAMTOR3 acts on [activation] FKBP1A.
- LAMTOR3 inhibits (-) [inhibition, same complex, same reaction, shared input] AKT1S1.
- LAMTOR3 inhibits (-) [inhibition, same complex, shared input] YWHAB.
- LAMTOR3 is acted on by [activation] CASTOR1, CASTOR2, FLCN, FNIP1, FNIP2, SAMTOR, SESN1, SESN2, TSC1, TSC2.
- LAMTOR3 is acted on by [catalysis] AKT1, PRKAA1, PRKAA2, PRKAB1, PRKAB2, PRKAG1, PRKAG2, PRKAG3.
- LAMTOR3 is functionally linked, without direction, to [activation, catalysis, inhibition] EIF4E, EIF4EBP1, RPS6KB1.
- LAMTOR3 is functionally linked, without direction, to [activation, inhibition] DEPDC5, ITFG2, KICS2, KPTN, MIOS, NPRL2, NPRL3, SEC13, SEH1L, SZT2, WDR24, WDR59.
- LAMTOR3 is functionally linked, without direction, to [catalysis, inhibition] MAF1.
- LAMTOR3 is functionally linked, without direction, to [same complex, same reaction, shared input] LAMTOR1, LAMTOR2, LAMTOR4, LAMTOR5, MLST8, MTOR, RHEB, RPTOR, RRAGA, RRAGB, RRAGC, RRAGD, SLC38A9.
- LAMTOR3 is functionally linked, without direction, to [same complex, shared input] ATG101, ATG13, BRAF, MAP2K1, MAP2K2, MAPK1, MAPK3, RAF1, RB1CC1, ULK1.
- LAMTOR3 is functionally linked, without direction, to [same complex] ATP6V0B, ATP6V0C, ATP6V0D1, ATP6V0D2, ATP6V0E1, ATP6V0E2, ATP6V1A, ATP6V1B1, ATP6V1B2, ATP6V1C1, ATP6V1C2, ATP6V1D, ATP6V1E1, ATP6V1E2, ATP6V1F, ATP6V1G1, ATP6V1G2, ATP6V1G3, ATP6V1H, TCIRG1, WDR83.
- LAMTOR3 is inhibited by (-) [inhibition] SH3BP4.